Staphylococcus phage HNH endonuclease
KEGG ortholog K27451

Functional classification:
- KEGG Orthology (KO) > Not Included in Pathway or Brite > Unclassified: genetic information processing > Viral proteins
